HSDL2 (hydroxysteroid dehydrogenase like 2)
Signalling relations curated in SPIKE. Organism: Homo sapiens.

Interacts with: IKBKE (Y2H) [PMID 17145710, 17353931]